β-adrenergic receptor agonists leading to arrhythmias.
Adverse outcome pathway 554, AOP-Wiki

Abstract:
Excessive β-adrenergic receptor (β-AR) activation leading to arrhythmias is a well-recognized mechanism in cardiovascular toxicology and has been studied within the framework of Adverse Outcome Pathways (AOPs). This AOP outlines the biological and mechanistic processes involved in the development of arrhythmias due to excessive β-AR stimulation. The molecular initiating event (MIE) involves overstimulation of β-ARs, which activates the G-protein-mediated adenylate cyclase pathway, increasing intracellular cyclic AMP (cAMP) levels. The subsequent key events (KEs) include increased cAMP levels, altered calcium handling in cardiomyocytes, electrical instability in cardiomyocytes, and triggered activity in the heart. These events lead to the adverse outcome (AO) of cardiac arrhythmias, clinically manifesting as tachyarrhythmias or bradyarrhythmias in severe cases. Key event relationships (KERs) provide mechanistic links between each KE, supported by strong experimental evidence. Overactivation of β-ARs leads to increased cAMP levels, which, through protein kinase A (PKA)-mediated phosphorylation, alters calcium cycling, impacting the function of L-type calcium channels and ryanodine receptors (RyR2). This disrupts excitation-contraction coupling, creating electrical instability, which generates afterdepolarizations (EADs and DADs) and ultimately results in arrhythmogenic events. Modulating factors such as genetic predisposition, pre-existing cardiovascular conditions, and environmental stressors can influence susceptibility to these events. This AOP is significant for risk assessment, particularly in evaluating the pro-arrhythmic potential of β-AR agonists and understanding the cardiotoxic effects of environmental and psychological stressors. It also has applications in drug development, facilitating the identification of compounds that modulate β-AR or calcium handling with minimal arrhythmogenic risk. Additionally, key events such as altered calcium handling or increased cAMP levels can serve as biomarkers for early detection of arrhythmogenic risk. This framework organizes existing knowledge, prioritizes research needs, and guides risk management strategies related to β-AR-mediated arrhythmias.

Events in order:
1. Molecular initiating event: Activation, beta-2 adrenergic receptor [molecular level]
2. Key event: Increased Intracellular cAMP Levels [cellular level]
3. Key event: Increased the delayed and early afterdepolarizations [cellular level]
4. Adverse outcome: Occurrence, cardiac arrhythmia [organ level]

Causal links:
- Activation, beta-2 adrenergic receptor -> Increased Intracellular cAMP Levels (adjacent, evidence high, quantitative understanding high)
- Increased Intracellular cAMP Levels -> Increased the delayed and early afterdepolarizations (adjacent, evidence high, quantitative understanding moderate)
- Increased the delayed and early afterdepolarizations -> Occurrence, cardiac arrhythmia (adjacent, evidence high, quantitative understanding high)

Prototypical stressors: Isoproterenol; Epinephrine; Norepinephrine; Theophylline; Milrinone; Bisphenol A (CAS 80-05-7)

Taxa (evidence): human and other cells in culture (high), rodents (high), Macaca mulatta (high), zebrafish (moderate), Gallus gallus (moderate)
Life stages: Not Otherwise Specified (moderate)
Sex: Mixed (moderate)

Background:
Excessive activation of β-adrenergic receptors (β-ARs) is a key mechanism underlying stress-induced or drug-induced cardiac arrhythmias, a leading cause of morbidity and mortality worldwide. β-ARs, primarily located in cardiac tissues, play a central role in regulating heart rate, contractility, and rhythm under normal physiological conditions. However, overstimulation of β-ARs, caused by elevated catecholamine levels (e.g., during stress or drug administration) or exogenous β-AR agonists, disrupts this balance, initiating a cascade of molecular and cellular events that increase susceptibility to arrhythmias. This AOP is especially relevant for assessing the cardiac safety of pharmaceuticals, understanding the impacts of environmental stressors, and addressing genetic or disease-related predispositions to arrhythmias. Developing this AOP framework is critical for supporting regulatory decision-making, guiding preclinical safety testing, and identifying early biomarkers of cardiac arrhythmias. By capturing the mechanistic details of β-AR overactivation and its downstream effects, the AOP enhances our ability to predict and mitigate risks associated with pro-arrhythmic compounds and conditions. It also emphasizes the interplay of modulating factors, such as genetic mutations, pre-existing cardiovascular conditions, and environmental influences, in determining the overall risk of arrhythmias.

Development strategy:
1. Problem Formulation
Define the adverse outcome (AO): Development of cardiac arrhythmias resulting from excessive β-AR activation.
Establish the relevance of this AOP for risk assessment, particularly in evaluating drug-induced arrhythmias, environmental stressors, or pre-existing cardiovascular risks.
Identify potential applications for pharmaceutical safety testing, regulatory decision-making, and biomarker development.
2. Identify and Define Key Elements
Molecular Initiating Event (MIE):
Overactivation of β-adrenergic receptors by endogenous (e.g., stress-induced catecholamines) or exogenous (e.g., β-AR agonists) agents.
Key Events (KEs):
Increased intracellular cyclic AMP (cAMP) levels.
Altered calcium handling in cardiomyocytes (e.g., increased calcium influx, sarcoplasmic reticulum dysfunction).
Electrical instability in cardiomyocytes (e.g., afterdepolarizations and action potential prolongation).
Triggered activity in the heart (e.g., ectopic beats or reentry circuits).
3. Conduct Literature Review and Data Collection
Perform a systematic review of relevant studies on β-AR signaling, calcium dynamics, and arrhythmias.
Collect data from:
In vitro and in vivo studies on β-AR activation and downstream effects.
Clinical case reports and epidemiological studies linking stress, drug exposure, or genetic predisposition to arrhythmias.
High-throughput screening data to identify potential modulators or triggers.
3. Conduct Literature Review and Data Collection
Perform a systematic review of relevant studies on β-AR signaling, calcium dynamics, and arrhythmias.
Collect data from:
In vitro and in vivo studies on β-AR activation and downstream effects.
Clinical case reports and epidemiological studies linking stress, drug exposure, or genetic predisposition to arrhythmias.
High-throughput screening data to identify potential modulators or triggers.
4. Evidence Integration
Use a weight-of-evidence (WoE) framework to evaluate:
Biological Plausibility: Mechanistic understanding of β-AR activation and its role in arrhythmogenesis.
Empirical Evidence: Dose-response and temporal concordance of KEs and KERs.
Quantitative Understanding: Thresholds and magnitude of changes required to progress through the pathway.
5. Validation of Key Events and Relationships
Experimental Validation:
Conduct experiments in cardiomyocyte models to confirm the relationship between β-AR activation, calcium handling, and electrical instability.
Use genetically modified models (e.g., RyR2 mutations) to study predisposition to arrhythmias.
Computational Modeling:
Develop models to simulate β-AR signaling, calcium dynamics, and the progression of electrical instability to arrhythmias.
Predict dose-response relationships and temporal progression across KEs.
Biomarker Identification:
Validate biomarkers (e.g., cAMP levels, calcium flux) for early detection of arrhythmogenic risks.

Overall assessment:
Molecular Initiating Event (MIE): Numerous studies demonstrate that excessive β-AR activation by catecholamines, stress, or β-AR agonists directly leads to increased cAMP levels.
Key Events (KEs): Experimental data from in vitro and in vivo studies confirm:
Elevated cAMP levels increase protein kinase A (PKA) activity, driving calcium influx and sarcoplasmic reticulum (SR) calcium release.
Calcium overload causes delayed afterdepolarizations (DADs) and early afterdepolarizations (EADs), leading to electrical instability.
Adverse Outcome (AO): Clinical and animal studies link triggered electrical activity to various forms of cardiac arrhythmias, such as ventricular tachycardia and atrial fibrillation.

Domain of applicability:
Species Applicability:
Mammalian species: The AOP is highly applicable to mammals, including humans, rodents (e.g., rats and mice), and larger animals (e.g., dogs and pigs) commonly used in cardiovascular research.
Human relevance: β-AR signaling and calcium handling pathways are highly conserved across mammals, making the AOP directly applicable to human risk assessment.
Non-mammalian species: Limited evidence exists for applicability to non-mammalian species, but similar calcium signaling pathways in some vertebrates suggest potential relevance.
Life Stages:
Adults: The AOP is most applicable to adult individuals where β-AR signaling is fully functional.
Pediatrics and elderly: While the AOP is relevant, differences in β-AR density, calcium cycling efficiency, and cardiac remodeling may modulate susceptibility in these populations.

Essentiality of the key events:
Key Events (KEs) and Their Essentiality
Molecular Initiating Event (MIE): Excessive Activation of β-Adrenergic Receptors (β-ARs)
Essentiality Rating: High
Rationale: β-AR overstimulation is the trigger for the entire pathway. Pharmacological studies show that β-AR antagonists (e.g., propranolol) prevent the subsequent cascade of events, including cAMP elevation, altered calcium handling, and arrhythmias. Without excessive β-AR activation, the downstream effects are absent.
Evidence: Inhibition of β-AR activity eliminates the arrhythmogenic effects of stress or β-AR agonists in both in vitro and in vivo models.
KE1: Increased Intracellular cAMP Levels
Essentiality Rating: High
Rationale: Elevated cAMP is a direct consequence of β-AR activation and a critical signaling molecule in activating downstream targets like protein kinase A (PKA). Blocking cAMP synthesis (e.g., via adenylate cyclase inhibitors) prevents subsequent effects on calcium handling and electrical stability.
Evidence: Studies demonstrate that manipulating cAMP levels directly alters the phosphorylation of calcium-handling proteins and cardiac excitability. Pharmacological inhibitors of adenylate cyclase reduce arrhythmias in experimental models.
3. KE2: Electrical Instability in Cardiomyocytes
Essentiality Rating: High
Rationale: Electrical instability, characterized by early or delayed afterdepolarizations (EADs or DADs), is a necessary precursor for triggered activity and arrhythmias. Preventing these depolarizations (e.g., through ion channel blockers or PKA inhibitors) effectively reduces the likelihood of arrhythmias.
Evidence: Experimental and computational studies confirm that suppressing electrical instability eliminates ectopic beats and reentrant circuits, directly preventing arrhythmogenesis.
4. Adverse Outcome (AO): Cardiac Arrhythmias
Essentiality Rating: Outcome
Rationale: The AO is the ultimate manifestation of the pathway and does not influence upstream KEs. Preventing the AO is the goal of intervention strategies.

Weight of evidence:
1. Molecular Initiating Event (MIE): Excessive β-Adrenergic Receptor Activation
Biological Plausibility:
High. β-Adrenergic receptor (β-AR) activation is a well-documented mechanism initiating sympathetic responses. Excessive stimulation by agonists (e.g., isoproterenol) or catecholamine surges is strongly linked to cardiac stress and arrhythmias.
Empirical Evidence:
Robust experimental data show that β-AR activation leads to increased cyclic AMP (cAMP) and downstream signaling. Studies using β-blockers (e.g., propranolol) effectively prevent the cascade.
Temporal and Dose Concordance:
High. The extent of β-AR activation correlates with the magnitude of downstream events and the severity of arrhythmias.
Uncertainties or Inconsistencies:
Limited to rare cases of receptor desensitization or individual variability in β-AR expression.
2. KE1: Increased Intracellular cAMP Levels
Biological Plausibility:
High. β-AR signaling is directly coupled to adenylate cyclase activation, leading to cAMP synthesis. Elevated cAMP is a central mediator in the pathway.
Empirical Evidence:
Strong evidence from in vitro and in vivo studies demonstrates that excessive cAMP triggers protein kinase A (PKA) activation, altering downstream calcium dynamics. Inhibitors of adenylate cyclase attenuate these effects.
3. KE2: Electrical Instability in Cardiomyocytes
Biological Plausibility:
High. Electrical instability is a direct consequence of calcium overload, manifesting as delayed afterdepolarizations (DADs) and early afterdepolarizations (EADs). These abnormalities disrupt normal cardiac excitation-contraction coupling.
Empirical Evidence:
Robust. Studies using ion channel blockers or stabilizers (e.g., flecainide) demonstrate the importance of electrical stability in preventing triggered activity.
Temporal and Dose Concordance:
High. Electrical instability arises after calcium dysregulation and is directly correlated with arrhythmic risk.
4. Adverse Outcome (AO): Cardiac Arrhythmias
Biological Plausibility:
High. The link between triggered activity and clinically observed arrhythmias is direct and well-documented in humans and animal models.
Empirical Evidence:
Strong. Numerous studies demonstrate that interventions preventing upstream KEs significantly reduce the incidence and severity of arrhythmias.
Temporal and Dose Concordance:
High. Arrhythmias occur after upstream events in a dose- and time-dependent manner.
Key Event Relationships (KERs)
The relationships between KEs are well-supported by empirical evidence:
MIE → KE1: β-AR activation directly leads to increased cAMP levels
KE1 → KE2: cAMP elevation drives PKA activation, induced electrical instability triggers ectopic activity; antiarrhythmic drugs targeting this stage effectively block arrhythmias.
KE2 →AO: Electrical instability triggers leads to arrhythmias; suppressing ectopic beats prevents adverse outcomes.

Known modulating factors:
Modulating Factor (MF) | Influence or Outcome | KER(s) involved
Genetic Variability Environmental Stressors Age Electrolyte Imbalances | Amplifies or attenuates calcium mishandling and electrical instability Acute stress amplifies β-AR activation; chronic stress alters receptor responsivenes Age-related cardiac changes exacerbate calcium handling issues and electrical instability Disrupts action potentials and calcium cycling, increasing instability | MIE → KE1, KE1 → KE2 KE1 → KE2, KE2 → AO MIE → AO

Quantitative considerations:
Quantitative data exist for several components of the AOP:
Dose-response relationships for β-AR agonists and their effects on cAMP production and calcium handling have been quantified in cardiac cells.
Time-course studies show the progression from β-AR activation to calcium overload and arrhythmogenesis.
Mathematical models of cardiac electrophysiology further quantify the thresholds for afterdepolarizations and triggered activity, supporting the pathway’s predictive capabilities.
In Vitro Models:
Human-induced pluripotent stem cell-derived cardiomyocytes (hiPSC-CMs) for studying β-AR signaling and calcium handling.
Isolated cardiac tissue preparations from animals to assess electrical instability and arrhythmogenic potential.
In Vivo Models:
Rodent and large-animal models for evaluating the progression from molecular initiating events to arrhythmias.
Use of genetic models (e.g., RyR2 mutations) to investigate modulating factors.
However, gaps remain in fully quantifying the transition between certain key events, particularly the dose-dependent progression from calcium handling alterations to electrical instability.

Potential applications:
The AOP for excessive β-adrenergic receptor (β-AR) activation leading to arrhythmias provides a mechanistic framework for understanding the progression from molecular initiating events to adverse cardiac outcomes. This AOP has significant potential applications across regulatory, research, and risk assessment domains. In risk assessment, it can evaluate the potential of chemicals, drugs, or stressors to induce arrhythmias by identifying β-AR agonists or compounds that indirectly activate β-ARs as potential arrhythmogenic agents. The AOP supports the establishment of dose-response relationships and the consideration of population susceptibilities, such as age, genetic predisposition, and pre-existing cardiovascular conditions. For regulatory decision-making, it informs guidelines for cardiovascular safety evaluation under frameworks like OECD guidelines or REACH. It can also integrate into computational models for high-throughput screening of cardiovascular risks the AOP also plays an educational role, serving as a training tool for stakeholders in toxicology and regulatory science, with workshops and case studies demonstrating its practical applications. Despite its broad applicability, challenges remain, including data gaps in some key event relationships, species variability, and the multifactorial nature of arrhythmias, requiring integration with other models or AOPs. Addressing these challenges will enhance its utility and reliability. This AOP provides a valuable framework for risk management and regulatory decision-making, contributing to safer by design.

References:
Yi-Hsin et al. CD44 regulates Epac1-mediated β-adrenergic-receptor-induced Ca²⁺-handling abnormalities: implication in cardiac arrhythmias. Journal of Biomedical Science. 2023;30(55).
Lefkowitz RS, Kobilka BK. Mechanisms of β-adrenergic receptor signaling and regulation. Molecular Pharmacology. 1990;38(6):801-808.
Bers RS. Cardiac excitation-contraction coupling. Nature. 2002;415(6868):198-205.
Glukhov CE, Salazar C. Arrhythmogenesis in heart failure: altered electrical conduction. Circulation Research. 2016;119(6):807-819.
Rosen MR, Efimov IR. Mechanisms of triggered activity in arrhythmias. Heart Rhythm. 2014;11(12):2017-2026.
Zipes DP, Jalife J. Cardiac electrophysiology: from cell to bedside. Cardiology Clinics. 2007;25(3):447-457.